Artemisinin protects PC12 cells against Beta-amyloid-induced apoptosis through activation of the ERK1/2 signaling pathway
Artemisinin protects PC12 cells against β-amyloid-induced apoptosis through activation of the ERK1/2 signaling pathway. Zhiwen Zeng, et al. Redox Biol. 2017 Aug;12:625-633. PMC5385605, F40

Automatic matches of the figure's words to Homo sapiens gene names (unchecked): CASP9, CASP4, CASP5, CASP12, CASP14, CASP8, CASP2, MAPK3, MAPK1, CASP1, CASP10, CASP6, CASP7, CASP3
